2-Ketospirilloxanthin (cpd14615) in ModelSEED biochemistry

formula C42H58O3, charge 0, mass 610.0; SMILES COC(C)(C)C/C=C/C(C)=C/C=C/C(C)=C/C=C/C(C)=C/C=C/C=C(C)/C=C/C=C(C)/C=C/C=C(C)/C=C/C(=O)C(C)(C)OC; InChIKey AUIMFBMJZYMMRO-MRLRKSOKSA-N

Synonyms: (3E,3'E)-1,1'-dimethoxy-3,3',4,4'-tetradehydro-1,1',2,2'-tetrahydro-psi,psi-carotene-2-one; 2-Oxospirilloxanthin; 2-keto-spirilloxanthin; 2-oxo-spirilloxanthin; 2-oxospirilloxanthin; Ketospirilloxanthin

KEGG C15884; MetaCyc CPD-12616; ChEBI 64792

Formed in:
- O2 + Spirilloxanthin => H2O + 2-Ketospirilloxanthin (rxn07356, EC 1.-.-.-)
- O2 + Spirilloxanthin + Reduced-ferredoxins <=> H2O + 2-Ketospirilloxanthin + Oxidized-ferredoxins (rxn22020, EC 1.14.15.-)
- O2 + Reducedferredoxin + Spirilloxanthin <=> H2O + Oxidizedferredoxin + 2-Ketospirilloxanthin (rxn39815, EC 1.14.15.9)
- 2,2-dihydroxyspirilloxanthin => H2O + 2-Ketospirilloxanthin (rxn42965)
- 2 O2 + 4 H+ + Spirilloxanthin + 4 Reduced-ferredoxins <=> 3 H2O + 2-Ketospirilloxanthin + 4 Oxidized-ferredoxins (rxn48165)
- 2 O2 + 4 H+ + Spirilloxanthin + 4 reduced [2Fe-2S]-[ferredoxin] <=> 3 H2O + 2-Ketospirilloxanthin + 4 oxidized [2Fe-2S]-[ferredoxin] (rxn50135)
Consumed in:
- O2 + 2-Ketospirilloxanthin => H2O + 2,2'-Diketospirilloxanthin (rxn07357, EC 1.-.-.-)
- O2 + 2-Ketospirilloxanthin + Reduced-ferredoxins <=> H2O + 2,2'-Diketospirilloxanthin + Oxidized-ferredoxins (rxn22021, EC 1.14.15.-)
- O2 + Reducedferredoxin + 2-Ketospirilloxanthin <=> H2O + Oxidizedferredoxin + 2,2'-Diketospirilloxanthin (rxn39816)
- 2 O2 + 4 H+ + 2-Ketospirilloxanthin + 4 Reduced-ferredoxins <=> 3 H2O + 2,2'-Diketospirilloxanthin + 4 Oxidized-ferredoxins (rxn42314, EC 1.14.15.9)
- O2 + 2 H+ + 2-Ketospirilloxanthin + 2 Reduced-ferredoxins <=> H2O + 2 Oxidized-ferredoxins + 2'-hydroxy-2-ketospirilloxanthin (rxn45287)
- 2 O2 + 4 H+ + 2-Ketospirilloxanthin + 4 reduced [2Fe-2S]-[ferredoxin] <=> 3 H2O + 2,2'-Diketospirilloxanthin + 4 oxidized [2Fe-2S]-[ferredoxin] (rxn50134)
- O2 + 2 H+ + 2-Ketospirilloxanthin + 2 reduced [2Fe-2S]-[ferredoxin] <=> H2O + 2'-hydroxy-2-ketospirilloxanthin + 2 oxidized [2Fe-2S]-[ferredoxin] (rxn52796)